Drug: Dasolampanel etibutil (USAN)
KEGG drug D10108

[Properties]
Formula: C23H32ClN5O3
Exact mass: 461.2194
Mol weight: 461.98

[Efficacy]
Pain relief, AMPA receptor antagonist, Kainate receptor antagonist

[Pathways of the targets]
Neuroactive ligand-receptor interaction (hsa04080)
Glutamatergic synapse (hsa04724)
Dopaminergic synapse (hsa04728)

[Classification]
Target-based classification of drugs > Ion channels > Ligand-gated ion channels > Glutamate (ionotropic), non-NMDA > GRIA
Target-based classification of drugs > Ion channels > Ligand-gated ion channels > Glutamate (ionotropic), non-NMDA > GRIK

[Comment]
Treatment of chronic pain

[Cross-references]
CAS: 503291-52-9
PubChem: 135626826
LigandBox: D10108
